iSFxv_1172: Glycerophospholipid Metabolism (part 2 of 2)
Organism: Shigella flexneri 2002017
245 reactions and 23 genes.

125. 2-acyl-glycerophospho-glycerol acyltransferase (n-C18:1)
   2-Acyl-sn-glycero-3-phosphoglycerol (n-C18:1) + ATP + Octadecenoate (n-C18:1) => AMP + Phosphatidylglycerol (dioctadec-11-enoyl, n-C18:1) + Diphosphate  (cytosol)
   Genes: aas

126. Glycerophosphodiester phosphodiesterase (Glycerophosphocholine), EC 3.1.4.46, 3.1.4.2
   Sn-Glycero-3-phosphocholine + H2O => Choline + Glycerol 3-phosphate + H+  (cytosol)
   Genes: ugpQ

127. Glycerophosphodiester phosphodiesterase (Glycerophosphocholine), EC 3.1.4.46, 3.1.4.2
   Sn-Glycero-3-phosphocholine + H2O => Choline + Glycerol 3-phosphate + H+  (periplasm)
   Genes: glpQ

128. Glycerophosphodiester phosphodiesterase (Glycerophosphoserine), EC 3.1.4.46
   Glycerophosphoserine + H2O => Glycerol 3-phosphate + H+ + L-Serine  (cytosol)
   Genes: ugpQ

129. Glycerophosphodiester phosphodiesterase (Glycerophosphoserine), EC 3.1.4.46
   Glycerophosphoserine + H2O => Glycerol 3-phosphate + H+ + L-Serine  (periplasm)
   Genes: glpQ

130. Glycerophosphodiester phosphodiesterase (Glycerophosphoinositol), EC 3.1.4.44
   Sn-Glycero-3-phospho-1-inositol + H2O => Glycerol 3-phosphate + H+ + Myo-Inositol  (cytosol)
   Genes: ugpQ

131. Lysophospholipase L2 (2-acylglycerophosphotidate, n-C18:0), EC 3.1.1.5
   2-octadecanoyl-sn-glycerol 3-phosphate + H2O => Glycerol 3-phosphate + 2 H+ + Octadecanoate (n-C18:0)  (cytosol)
   Genes: pldB

132. Lysophospholipase L2 (2-acylglycerophosphotidate, n-C18:1)
   2-octadec-11-enoyl-sn-glycerol 3-phosphate + H2O => Glycerol 3-phosphate + 2 H+ + Octadecenoate (n-C18:1)  (cytosol)
   Genes: pldB

133. Glycerophosphodiester phosphodiesterase (Glycerophosphoinositol), EC 3.1.4.44
   Sn-Glycero-3-phospho-1-inositol + H2O => Glycerol 3-phosphate + H+ + Myo-Inositol  (periplasm)
   Genes: glpQ

134. Lysophospholipase L2 (2-acylglycerophosphoethanolamine, n-C12:0)
   2-Acyl-sn-glycero-3-phosphoethanolamine (n-C12:0) + H2O => Dodecanoate (n-C12:0) + Sn-Glycero-3-phosphoethanolamine + H+  (cytosol)
   Genes: pldB

135. Lysophospholipase L2 (2-acylglycerophosphoethanolamine, n-C14:0)
   2-Acyl-sn-glycero-3-phosphoethanolamine (n-C14:0) + H2O => Sn-Glycero-3-phosphoethanolamine + H+ + Tetradecanoate (n-C14:0)  (cytosol)
   Genes: pldB

136. Lysophospholipase L2 (2-acylglycerophosphoethanolamine, n-C14:1)
   2-Acyl-sn-glycero-3-phosphoethanolamine (n-C14:1) + H2O => Sn-Glycero-3-phosphoethanolamine + H+ + Tetradecenoate (n-C14:1)  (cytosol)
   Genes: pldB

137. Lysophospholipase L2 (2-acylglycerophosphoethanolamine, n-C16:0), EC 3.1.1.5
   2-Acyl-sn-glycero-3-phosphoethanolamine (n-C16:0) + H2O => Sn-Glycero-3-phosphoethanolamine + H+ + Hexadecanoate (n-C16:0)  (cytosol)
   Genes: pldB

138. Lysophospholipase L2 (2-acylglycerophosphoethanolamine, n-C16:1)
   2-Acyl-sn-glycero-3-phosphoethanolamine (n-C16:1) + H2O => Sn-Glycero-3-phosphoethanolamine + H+ + Hexadecenoate (n-C16:1)  (cytosol)
   Genes: pldB

139. Lysophospholipase L2 (2-acylglycerophosphoethanolamine, n-C18:0), EC 3.1.1.5
   2-Acyl-sn-glycero-3-phosphoethanolamine (n-C18:0) + H2O => Sn-Glycero-3-phosphoethanolamine + H+ + Octadecanoate (n-C18:0)  (cytosol)
   Genes: pldB

140. Lysophospholipase L2 (2-acylglycerophosphoethanolamine, n-C18:1)
   2-Acyl-sn-glycero-3-phosphoethanolamine (n-C18:1) + H2O => Sn-Glycero-3-phosphoethanolamine + H+ + Octadecenoate (n-C18:1)  (cytosol)
   Genes: pldB

141. Lysophospholipase L2 (2-acylglycerophosphoglycerol, n-C12:0)
   2-Acyl-sn-glycero-3-phosphoglycerol (n-C12:0) + H2O => Dodecanoate (n-C12:0) + Glycerophosphoglycerol + H+  (cytosol)
   Genes: pldB

142. Lysophospholipase L2 (2-acylglycerophosphoglycerol, n-C14:0)
   2-Acyl-sn-glycero-3-phosphoglycerol (n-C14:0) + H2O => Glycerophosphoglycerol + H+ + Tetradecanoate (n-C14:0)  (cytosol)
   Genes: pldB

143. Lysophospholipase L2 (2-acylglycerophosphoglycerol, n-C14:1)
   2-Acyl-sn-glycero-3-phosphoglycerol (n-C14:1) + H2O => Glycerophosphoglycerol + H+ + Tetradecenoate (n-C14:1)  (cytosol)
   Genes: pldB

144. Lysophospholipase L2 (2-acylglycerophosphoglycerol, n-C16:0)
   2-Acyl-sn-glycero-3-phosphoglycerol (n-C16:0) + H2O => Glycerophosphoglycerol + H+ + Hexadecanoate (n-C16:0)  (cytosol)
   Genes: pldB

145. Lysophospholipase L2 (2-acylglycerophosphoglycerol, n-C16:1)
   2-Acyl-sn-glycero-3-phosphoglycerol (n-C16:1) + H2O => Glycerophosphoglycerol + H+ + Hexadecenoate (n-C16:1)  (cytosol)
   Genes: pldB

146. Lysophospholipase L2 (2-acylglycerophosphoglycerol, n-C18:0)
   2-Acyl-sn-glycero-3-phosphoglycerol (n-C18:0) + H2O => Glycerophosphoglycerol + H+ + Octadecanoate (n-C18:0)  (cytosol)
   Genes: pldB

147. Lysophospholipase L2 (2-acylglycerophosphotidate, n-C12:0), EC 3.1.1.5
   2-dodecanoyl-sn-glycerol 3-phosphate + H2O => Dodecanoate (n-C12:0) + Glycerol 3-phosphate + 2 H+  (cytosol)
   Genes: pldB

148. Lysophospholipase L2 (2-acylglycerophosphoglycerol, n-C18:1)
   2-Acyl-sn-glycero-3-phosphoglycerol (n-C18:1) + H2O => Glycerophosphoglycerol + H+ + Octadecenoate (n-C18:1)  (cytosol)
   Genes: pldB

149. Lysophospholipase L2 (2-acylglycerophosphotidate, n-C14:0), EC 3.1.1.5
   2-tetradecanoyl-sn-glycerol 3-phosphate + H2O => Glycerol 3-phosphate + 2 H+ + Tetradecanoate (n-C14:0)  (cytosol)
   Genes: pldB

150. Lysophospholipase L2 (2-acylglycerophosphotidate, n-C14:1), EC 3.1.1.5
   2-tetradec-7-enoyl-sn-glycerol 3-phosphate + H2O => Glycerol 3-phosphate + 2 H+ + Tetradecenoate (n-C14:1)  (cytosol)
   Genes: pldB

151. Lysophospholipase L2 (2-acylglycerophosphotidate, n-C16:0), EC 3.1.1.5
   2-hexadecanoyl-sn-glycerol 3-phosphate + H2O => Glycerol 3-phosphate + 2 H+ + Hexadecanoate (n-C16:0)  (cytosol)
   Genes: pldB

152. Lysophospholipase L2 (2-acylglycerophosphotidate, n-C16:1)
   2-hexadec-9-enoyl-sn-glycerol 3-phosphate + H2O => Glycerol 3-phosphate + 2 H+ + Hexadecenoate (n-C16:1)  (cytosol)
   Genes: pldB

153. Phosphatidylglycerol phosphate phosphatase (periplasm, n-C14:0), EC 3.1.3.27
   H2O + Phosphatidylglycerophosphate (didodecanoyl, n-C12:0) => Phosphatidylglycerol (didodecanoyl, n-C12:0) + Phosphate  (periplasm)
   Genes: pgpA or pgpB

154. Cardiolipin synthase (periplasmic, n-C12:0)
   2 Phosphatidylglycerol (didodecanoyl, n-C12:0) <=> Cardiolipin (tetradodecanoyl, n-C12:0) + Glycerol  (periplasm)
   Genes: ybhO or cls

155. Cardiolipin hydrolase (periplasm, n-C12:0)
   Cardiolipin (tetradodecanoyl, n-C12:0) + H2O => H+ + 1,2-didodecanoyl-sn-glycerol 3-phosphate + Phosphatidylglycerol (didodecanoyl, n-C12:0)  (periplasm)

156. Phosphatidate phosphatase (periplasmic, n-C12:0)
   H2O + 1,2-didodecanoyl-sn-glycerol 3-phosphate => 1,2-Diacyl-sn-glycerol (didodecanoyl, n-C12:0) + Phosphate  (periplasm)
   Genes: pgpB

157. Phospholipase A1 (phosphatidate, n-C12:0) (periplasm), EC 3.1.1.32
   H2O + 1,2-didodecanoyl-sn-glycerol 3-phosphate => 2-dodecanoyl-sn-glycerol 3-phosphate + Dodecanoate (n-C12:0)  (periplasm)
   Genes: pldA

158. Phospholipase A2 (phosphatidate, n-C12:0) (periplasm), EC 3.1.1.4
   H2O + 1,2-didodecanoyl-sn-glycerol 3-phosphate => 1-dodecanoyl-sn-glycerol 3-phosphate + Dodecanoate (n-C12:0) + H+  (periplasm)
   Genes: pldA

159. Lysophospholipase L1 (2-acylglycerophosphotidate, n-C12:0) (periplasm), EC 3.1.1.5
   1-dodecanoyl-sn-glycerol 3-phosphate + H2O => Dodecanoate (n-C12:0) + Glycerol 3-phosphate + H+  (periplasm)
   Genes: tesA-2

160. Phospholipase A1 (phosphatidylglycerol, n-C12:0) (periplasm)
   H2O + Phosphatidylglycerol (didodecanoyl, n-C12:0) => 2-Acyl-sn-glycero-3-phosphoglycerol (n-C12:0) + Dodecanoate (n-C12:0) + H+  (periplasm)
   Genes: pldA

161. Phospholipase A2 (phosphatidylglycerol, n-C12:0) (periplasm)
   H2O + Phosphatidylglycerol (didodecanoyl, n-C12:0) => 1-Acyl-sn-glycero-3-phosphoglycerol (n-C12:0) + Dodecanoate (n-C12:0) + H+  (periplasm)
   Genes: pldA

162. Lysophospholipase L1 (2-acylglycerophosphoglycerol, n-C12:0) (periplasm)
   1-Acyl-sn-glycero-3-phosphoglycerol (n-C12:0) + H2O => Dodecanoate (n-C12:0) + Glycerophosphoglycerol + H+  (periplasm)
   Genes: tesA-2

163. Glycerophosphodiester phosphodiesterase (Glycerophosphoglycerol), EC 3.1.4.46
   Glycerophosphoglycerol + H2O => Glycerol 3-phosphate + Glycerol + H+  (periplasm)
   Genes: glpQ

164. Cardiolipin synthase (periplasmic, n-C14:0)
   2 Phosphatidylglycerol (ditetradecanoyl, n-C14:0) <=> Cardiolipin (tetratetradecanoyl, n-C14:0) + Glycerol  (periplasm)
   Genes: cls or ybhO

165. Cardiolipin hydrolase (periplasm, n-C14:0)
   Cardiolipin (tetratetradecanoyl, n-C14:0) + H2O => H+ + 1,2-ditetradecanoyl-sn-glycerol 3-phosphate + Phosphatidylglycerol (ditetradecanoyl, n-C14:0)  (periplasm)

166. Phosphatidate phosphatase (periplasmic, n-C14:0)
   H2O + 1,2-ditetradecanoyl-sn-glycerol 3-phosphate => 1,2-Diacyl-sn-glycerol (ditetradecanoyl, n-C14:0) + Phosphate  (periplasm)
   Genes: pgpB

167. Phospholipase A2 (phosphatidate, n-C14:0) (periplasm), EC 3.1.1.4
   H2O + 1,2-ditetradecanoyl-sn-glycerol 3-phosphate => 1-tetradecanoyl-sn-glycerol 3-phosphate + H+ + Tetradecanoate (n-C14:0)  (periplasm)
   Genes: pldA

168. Lysophospholipase L1 (2-acylglycerophosphotidate, n-C14:0) (periplasm), EC 3.1.1.5
   1-tetradecanoyl-sn-glycerol 3-phosphate + H2O => Glycerol 3-phosphate + H+ + Tetradecanoate (n-C14:0)  (periplasm)
   Genes: tesA-2

169. Phospholipase A1 (phosphatidate, n-C14:0) (periplasm), EC 3.1.1.32
   H2O + 1,2-ditetradecanoyl-sn-glycerol 3-phosphate => 2-tetradecanoyl-sn-glycerol 3-phosphate + Tetradecanoate (n-C14:0)  (periplasm)
   Genes: pldA

170. Phospholipase A1 (phosphatidylglycerol, n-C14:0) (periplasm)
   H2O + Phosphatidylglycerol (ditetradecanoyl, n-C14:0) => 2-Acyl-sn-glycero-3-phosphoglycerol (n-C14:0) + H+ + Tetradecanoate (n-C14:0)  (periplasm)
   Genes: pldA

171. Phospholipase A2 (phosphatidylglycerol, n-C14:0) (periplasm)
   H2O + Phosphatidylglycerol (ditetradecanoyl, n-C14:0) => 1-Acyl-sn-glycero-3-phosphoglycerol (n-C14:0) + H+ + Tetradecanoate (n-C14:0)  (periplasm)
   Genes: pldA

172. Lysophospholipase L1 (2-acylglycerophosphoglycerol, n-C14:0) (periplasm)
   1-Acyl-sn-glycero-3-phosphoglycerol (n-C14:0) + H2O => Glycerophosphoglycerol + H+ + Tetradecanoate (n-C14:0)  (periplasm)
   Genes: tesA-2

173. Cardiolipin synthase (periplasmic, n-C14:1)
   2 Phosphatidylglycerol (ditetradec-7-enoyl, n-C14:1) <=> Cardiolipin (tetratetradec-7-enoyl, n-C14:1) + Glycerol  (periplasm)
   Genes: ybhO or cls

174. Cardiolipin hydrolase (periplasm, n-C14:1)
   Cardiolipin (tetratetradec-7-enoyl, n-C14:1) + H2O => H+ + 1,2-ditetradec-7-enoyl-sn-glycerol 3-phosphate + Phosphatidylglycerol (ditetradec-7-enoyl, n-C14:1)  (periplasm)

175. Phosphatidate phosphatase (periplasmic, n-C14:1)
   H2O + 1,2-ditetradec-7-enoyl-sn-glycerol 3-phosphate => 1,2-Diacyl-sn-glycerol (ditetradec-7-enoyl, n-C14:1) + Phosphate  (periplasm)
   Genes: pgpB

176. Phospholipase A2 (phosphatidate, n-C14:1) (periplasm), EC 3.1.1.4
   H2O + 1,2-ditetradec-7-enoyl-sn-glycerol 3-phosphate => 1-tetradec-7-enoyl-sn-glycerol 3-phosphate + H+ + Tetradecenoate (n-C14:1)  (periplasm)
   Genes: pldA

177. Lysophospholipase L1 (2-acylglycerophosphotidate, n-C14:1) (periplasm), EC 3.1.1.5
   1-tetradec-7-enoyl-sn-glycerol 3-phosphate + H2O => Glycerol 3-phosphate + H+ + Tetradecenoate (n-C14:1)  (periplasm)
   Genes: tesA-2

178. Phospholipase A1 (phosphatidate, n-C14:1) (periplasm), EC 3.1.1.32
   H2O + 1,2-ditetradec-7-enoyl-sn-glycerol 3-phosphate => 2-tetradec-7-enoyl-sn-glycerol 3-phosphate + Tetradecenoate (n-C14:1)  (periplasm)
   Genes: pldA

179. Phospholipase A1 (phosphatidylglycerol, n-C14:1) (periplasm)
   H2O + Phosphatidylglycerol (ditetradec-7-enoyl, n-C14:1) => 2-Acyl-sn-glycero-3-phosphoglycerol (n-C14:1) + H+ + Tetradecenoate (n-C14:1)  (periplasm)
   Genes: pldA

180. Phospholipase A2 (phosphatidylglycerol, n-C14:1) (periplasm)
   H2O + Phosphatidylglycerol (ditetradec-7-enoyl, n-C14:1) => 1-Acyl-sn-glycero-3-phosphoglycerol (n-C14:1) + H+ + Tetradecenoate (n-C14:1)  (periplasm)
   Genes: pldA

181. Lysophospholipase L1 (2-acylglycerophosphoglycerol, n-C14:1) (periplasm)
   1-Acyl-sn-glycero-3-phosphoglycerol (n-C14:1) + H2O => Glycerophosphoglycerol + H+ + Tetradecenoate (n-C14:1)  (periplasm)
   Genes: tesA-2

182. Cardiolipin synthase (periplasmic, n-C16:0)
   2 Phosphatidylglycerol (dihexadecanoyl, n-C16:0) <=> Cardiolipin (tetrahexadecanoyl, n-C16:0) + Glycerol  (periplasm)
   Genes: ybhO or cls

183. Cardiolipin hydrolase (periplasm, n-C16:0)
   Cardiolipin (tetrahexadecanoyl, n-C16:0) + H2O => H+ + 1,2-dihexadecanoyl-sn-glycerol 3-phosphate + Phosphatidylglycerol (dihexadecanoyl, n-C16:0)  (periplasm)

184. Phosphatidate phosphatase (periplasmic, n-C16:0), EC 3.1.3.4
   H2O + 1,2-dihexadecanoyl-sn-glycerol 3-phosphate => 1,2-Diacyl-sn-glycerol (dihexadecanoyl, n-C16:0) + Phosphate  (periplasm)
   Genes: pgpB

185. Phospholipase A2 (phosphatidate, n-C16:0) (periplasm), EC 3.1.1.4
   H2O + 1,2-dihexadecanoyl-sn-glycerol 3-phosphate => 1-hexadecanoyl-sn-glycerol 3-phosphate + H+ + Hexadecanoate (n-C16:0)  (periplasm)
   Genes: pldA

186. Lysophospholipase L1 (2-acylglycerophosphotidate, n-C16:0) (periplasm), EC 3.1.1.5
   1-hexadecanoyl-sn-glycerol 3-phosphate + H2O => Glycerol 3-phosphate + H+ + Hexadecanoate (n-C16:0)  (periplasm)
   Genes: tesA-2

187. Phospholipase A1 (phosphatidate, n-C16:0) (periplasm), EC 3.1.1.32
   H2O + 1,2-dihexadecanoyl-sn-glycerol 3-phosphate => 2-hexadecanoyl-sn-glycerol 3-phosphate + Hexadecanoate (n-C16:0)  (periplasm)
   Genes: pldA

188. Phospholipase A1 (phosphatidylglycerol, n-C16:0) (periplasm)
   H2O + Phosphatidylglycerol (dihexadecanoyl, n-C16:0) => 2-Acyl-sn-glycero-3-phosphoglycerol (n-C16:0) + H+ + Hexadecanoate (n-C16:0)  (periplasm)
   Genes: pldA

189. Phospholipase A2 (phosphatidylglycerol, n-C16:0) (periplasm)
   H2O + Phosphatidylglycerol (dihexadecanoyl, n-C16:0) => 1-Acyl-sn-glycero-3-phosphoglycerol (n-C16:0) + H+ + Hexadecanoate (n-C16:0)  (periplasm)
   Genes: pldA

190. Lysophospholipase L1 (2-acylglycerophosphoglycerol, n-C16:0) (periplasm)
   1-Acyl-sn-glycero-3-phosphoglycerol (n-C16:0) + H2O => Glycerophosphoglycerol + H+ + Hexadecanoate (n-C16:0)  (periplasm)
   Genes: tesA-2

191. Cardiolipin synthase (periplasmic, n-C16:1)
   2 Phosphatidylglycerol (dihexadec-9-enoyl, n-C16:1) <=> Cardiolipin (tetrahexadec-9-enoyl, n-C16:1) + Glycerol  (periplasm)
   Genes: cls or ybhO

192. Cardiolipin hydrolase (periplasm, n-C16:1)
   Cardiolipin (tetrahexadec-9-enoyl, n-C16:1) + H2O => H+ + 1,2-dihexadec-9-enoyl-sn-glycerol 3-phosphate + Phosphatidylglycerol (dihexadec-9-enoyl, n-C16:1)  (periplasm)

193. Phosphatidate phosphatase (periplasmic, n-C16:1)
   H2O + 1,2-dihexadec-9-enoyl-sn-glycerol 3-phosphate => 1,2-Diacyl-sn-glycerol (dihexadec-9-enoyl, n-C16:1) + Phosphate  (periplasm)
   Genes: pgpB

194. Phospholipase A2 (phosphatidate, n-C16:1) (periplasm)
   H2O + 1,2-dihexadec-9-enoyl-sn-glycerol 3-phosphate => 1-hexadec-9-enoyl-sn-glycerol 3-phosphate + H+ + Hexadecenoate (n-C16:1)  (periplasm)
   Genes: pldA

195. Lysophospholipase L1 (2-acylglycerophosphotidate, n-C16:1) (periplasm)
   1-hexadec-9-enoyl-sn-glycerol 3-phosphate + H2O => Glycerol 3-phosphate + H+ + Hexadecenoate (n-C16:1)  (periplasm)
   Genes: tesA-2

196. Phospholipase A1 (phosphatidate, n-C16:1) (periplasm)
   H2O + 1,2-dihexadec-9-enoyl-sn-glycerol 3-phosphate => 2-hexadec-9-enoyl-sn-glycerol 3-phosphate + Hexadecenoate (n-C16:1)  (periplasm)
   Genes: pldA

197. Phospholipase A1 (phosphatidylglycerol, n-C16:1) (periplasm)
   H2O + Phosphatidylglycerol (dihexadec-9-enoyl, n-C16:1) => 2-Acyl-sn-glycero-3-phosphoglycerol (n-C16:1) + H+ + Hexadecenoate (n-C16:1)  (periplasm)
   Genes: pldA

198. Phospholipase A2 (phosphatidylglycerol, n-C16:1) (periplasm)
   H2O + Phosphatidylglycerol (dihexadec-9-enoyl, n-C16:1) => 1-Acyl-sn-glycero-3-phosphoglycerol (n-C16:1) + H+ + Hexadecenoate (n-C16:1)  (periplasm)
   Genes: pldA

199. Lysophospholipase L1 (2-acylglycerophosphoglycerol, n-C16:1) (periplasm)
   1-Acyl-sn-glycero-3-phosphoglycerol (n-C16:1) + H2O => Glycerophosphoglycerol + H+ + Hexadecenoate (n-C16:1)  (periplasm)
   Genes: tesA-2

200. Cardiolipin synthase (periplasmic, n-C18:0)
   2 Phosphatidylglycerol (dioctadecanoyl, n-C18:0) <=> Cardiolipin (tetraoctadecanoyl, n-C18:0) + Glycerol  (periplasm)
   Genes: ybhO or cls

201. Cardiolipin hydrolase (periplasm, n-C18:0)
   Cardiolipin (tetraoctadecanoyl, n-C18:0) + H2O => H+ + 1,2-dioctadecanoyl-sn-glycerol 3-phosphate + Phosphatidylglycerol (dioctadecanoyl, n-C18:0)  (periplasm)

202. Phosphatidate phosphatase (periplasmic, n-C18:0)
   H2O + 1,2-dioctadecanoyl-sn-glycerol 3-phosphate => 1,2-Diacyl-sn-glycerol (dioctadecanoyl, n-C18:0) + Phosphate  (periplasm)
   Genes: pgpB

203. Phospholipase A2 (phosphatidate, n-C18:0) (periplasm), EC 3.1.1.4
   H2O + 1,2-dioctadecanoyl-sn-glycerol 3-phosphate => 1-octadecanoyl-sn-glycerol 3-phosphate + H+ + Octadecanoate (n-C18:0)  (periplasm)
   Genes: pldA

204. Lysophospholipase L1 (2-acylglycerophosphotidate, n-C18:0) (periplasm), EC 3.1.1.5
   1-octadecanoyl-sn-glycerol 3-phosphate + H2O => Glycerol 3-phosphate + H+ + Octadecanoate (n-C18:0)  (periplasm)
   Genes: tesA-2

205. Phospholipase A1 (phosphatidate, n-C18:0) (periplasm), EC 3.1.1.32
   H2O + 1,2-dioctadecanoyl-sn-glycerol 3-phosphate => 2-octadecanoyl-sn-glycerol 3-phosphate + Octadecanoate (n-C18:0)  (periplasm)
   Genes: pldA

206. Phospholipase A1 (phosphatidylglycerol, n-C18:0) (periplasm)
   H2O + Phosphatidylglycerol (dioctadecanoyl, n-C18:0) => 2-Acyl-sn-glycero-3-phosphoglycerol (n-C18:0) + H+ + Octadecanoate (n-C18:0)  (periplasm)
   Genes: pldA

207. Phospholipase A2 (phosphatidylglycerol, n-C18:0) (periplasm)
   H2O + Phosphatidylglycerol (dioctadecanoyl, n-C18:0) => 1-Acyl-sn-glycero-3-phosphoglycerol (n-C18:0) + H+ + Octadecanoate (n-C18:0)  (periplasm)
   Genes: pldA

208. Lysophospholipase L1 (2-acylglycerophosphoglycerol, n-C18:0) (periplasm)
   1-Acyl-sn-glycero-3-phosphoglycerol (n-C18:0) + H2O => Glycerophosphoglycerol + H+ + Octadecanoate (n-C18:0)  (periplasm)
   Genes: tesA-2

209. Cardiolipin synthase (periplasmic, n-C18:1)
   2 Phosphatidylglycerol (dioctadec-11-enoyl, n-C18:1) <=> Cardiolipin (tetraoctadec-11-enoyl, n-C18:1) + Glycerol  (periplasm)
   Genes: ybhO or cls

210. Cardiolipin hydrolase (periplasm, n-C18:1)
   Cardiolipin (tetraoctadec-11-enoyl, n-C18:1) + H2O => H+ + 1,2-dioctadec-11-enoyl-sn-glycerol 3-phosphate + Phosphatidylglycerol (dioctadec-11-enoyl, n-C18:1)  (periplasm)

211. Phosphatidate phosphatase (periplasmic, n-C18:1)
   H2O + 1,2-dioctadec-11-enoyl-sn-glycerol 3-phosphate => 1,2-Diacyl-sn-glycerol (dioctadec-11-enoyl, n-C18:1) + Phosphate  (periplasm)
   Genes: pgpB

212. Phospholipase A1 (phosphatidate, n-C18:1) (periplasm)
   H2O + 1,2-dioctadec-11-enoyl-sn-glycerol 3-phosphate => 2-octadec-11-enoyl-sn-glycerol 3-phosphate + Octadecenoate (n-C18:1)  (periplasm)
   Genes: pldA

213. Phospholipase A2 (phosphatidate, n-C18:1) (periplasm)
   H2O + 1,2-dioctadec-11-enoyl-sn-glycerol 3-phosphate => 1-octadec-11-enoyl-sn-glycerol 3-phosphate + H+ + Octadecenoate (n-C18:1)  (periplasm)
   Genes: pldA

214. Lysophospholipase L1 (2-acylglycerophosphotidate, n-C18:1) (periplasm)
   1-octadec-11-enoyl-sn-glycerol 3-phosphate + H2O => Glycerol 3-phosphate + H+ + Octadecenoate (n-C18:1)  (periplasm)
   Genes: tesA-2

215. Phospholipase A1 (phosphatidylglycerol, n-C18:1) (periplasm)
   H2O + Phosphatidylglycerol (dioctadec-11-enoyl, n-C18:1) => 2-Acyl-sn-glycero-3-phosphoglycerol (n-C18:1) + H+ + Octadecenoate (n-C18:1)  (periplasm)
   Genes: pldA

216. Phospholipase A2 (phosphatidylglycerol, n-C18:1) (periplasm)
   H2O + Phosphatidylglycerol (dioctadec-11-enoyl, n-C18:1) => 1-Acyl-sn-glycero-3-phosphoglycerol (n-C18:1) + H+ + Octadecenoate (n-C18:1)  (periplasm)
   Genes: pldA

217. Lysophospholipase L1 (2-acylglycerophosphoglycerol, n-C18:1) (periplasm)
   1-Acyl-sn-glycero-3-phosphoglycerol (n-C18:1) + H2O => Glycerophosphoglycerol + H+ + Octadecenoate (n-C18:1)  (periplasm)
   Genes: tesA-2

218. Phosphatidylglycerol phosphate phosphatase (periplasm, n-C14:0)
   H2O + Phosphatidylglycerophosphate (ditetradecanoyl, n-C14:0) => Phosphatidylglycerol (ditetradecanoyl, n-C14:0) + Phosphate  (periplasm)
   Genes: pgpA or pgpB

219. Phosphatidylglycerol phosphate phosphatase (periplasm, n-C14:1)
   H2O + Phosphatidylglycerophosphate (ditetradec-7-enoyl, n-C14:1) => Phosphatidylglycerol (ditetradec-7-enoyl, n-C14:1) + Phosphate  (periplasm)
   Genes: pgpA or pgpB

220. Phosphatidylglycerol phosphate phosphatase (periplasm, n-C16:0), EC 3.1.3.27
   H2O + Phosphatidylglycerophosphate (dihexadecanoyl, n-C16:0) => Phosphatidylglycerol (dihexadecanoyl, n-C16:0) + Phosphate  (periplasm)
   Genes: pgpA or pgpB

221. Phosphatidylglycerol phosphate phosphatase (periplasm, n-C16:1), EC 3.1.3.27
   H2O + Phosphatidylglycerophosphate (dihexadec-9-enoyl, n-C16:1) => Phosphatidylglycerol (dihexadec-9-enoyl, n-C16:1) + Phosphate  (periplasm)
   Genes: pgpA or pgpB

222. Phosphatidylglycerol phosphate phosphatase (periplasm, n-C18:0), EC 3.1.3.27
   H2O + Phosphatidylglycerophosphate (dioctadecanoyl, n-C18:0) => Phosphatidylglycerol (dioctadecanoyl, n-C18:0) + Phosphate  (periplasm)
   Genes: pgpA or pgpB

223. Phosphatidylglycerol phosphate phosphatase (periplasm, n-C18:1), EC 3.1.3.27
   H2O + Phosphatidylglycerophosphate (dioctadec-11-enoyl, n-C18:1) => Phosphatidylglycerol (dioctadec-11-enoyl, n-C18:1) + Phosphate  (periplasm)
   Genes: pgpA or pgpB

224. Phospholipase A1 (phosphatidylethanolamine, n-C12:0) (periplasm)
   H2O + Phosphatidylethanolamine (didodecanoyl, n-C12:0) => 2-Acyl-sn-glycero-3-phosphoethanolamine (n-C12:0) + Dodecanoate (n-C12:0) + H+  (periplasm)
   Genes: pldA

225. Phospholipase A1 (phosphatidylethanolamine, n-C14:0) (periplasm)
   H2O + Phosphatidylethanolamine (ditetradecanoyl, n-C14:0) => 2-Acyl-sn-glycero-3-phosphoethanolamine (n-C14:0) + H+ + Tetradecanoate (n-C14:0)  (periplasm)
   Genes: pldA

226. Phospholipase A1 (phosphatidylethanolamine, n-C14:1) (periplasm)
   H2O + Phosphatidylethanolamine (ditetradec-7-enoyl, n-C14:1) => 2-Acyl-sn-glycero-3-phosphoethanolamine (n-C14:1) + H+ + Tetradecenoate (n-C14:1)  (periplasm)
   Genes: pldA

227. Phospholipase A1 (phosphatidylethanolamine, n-C16:0) (periplasm), EC 3.1.1.32
   H2O + Phosphatidylethanolamine (dihexadecanoyl, n-C16:0) => 2-Acyl-sn-glycero-3-phosphoethanolamine (n-C16:0) + H+ + Hexadecanoate (n-C16:0)  (periplasm)
   Genes: pldA

228. Phospholipase A1 (phosphatidylethanolamine, n-C16:1) (periplasm)
   H2O + Phosphatidylethanolamine (dihexadec-9enoyl, n-C16:1) => 2-Acyl-sn-glycero-3-phosphoethanolamine (n-C16:1) + H+ + Hexadecenoate (n-C16:1)  (periplasm)
   Genes: pldA

229. Phospholipase A1 (phosphatidylethanolamine, n-C18:0) (periplasm), EC 3.1.1.32
   H2O + Phosphatidylethanolamine (dioctadecanoyl, n-C18:0) => 2-Acyl-sn-glycero-3-phosphoethanolamine (n-C18:0) + H+ + Octadecanoate (n-C18:0)  (periplasm)
   Genes: pldA

230. Phospholipase A1 (phosphatidylethanolamine, n-C18:1) (periplasm)
   H2O + Phosphatidylethanolamine (dioctadec-11-enoyl, n-C18:1) => 2-Acyl-sn-glycero-3-phosphoethanolamine (n-C18:1) + H+ + Octadecenoate (n-C18:1)  (periplasm)
   Genes: pldA

231. Phospholipase A2 (phosphatidylethanolamine, n-C12:0) (periplasm)
   H2O + Phosphatidylethanolamine (didodecanoyl, n-C12:0) => 1-Acyl-sn-glycero-3-phosphoethanolamine (n-C12:0) + Dodecanoate (n-C12:0) + H+  (periplasm)
   Genes: pldA

232. Lysophospholipase L1 (2-acylglycerophosphoethanolamine, n-C12:0) (periplasm)
   1-Acyl-sn-glycero-3-phosphoethanolamine (n-C12:0) + H2O => Dodecanoate (n-C12:0) + Sn-Glycero-3-phosphoethanolamine + H+  (periplasm)
   Genes: tesA-2

233. Glycerophosphodiester phosphodiesterase (Glycerophosphoethanolamine), EC 3.1.4.46, 3.1.4.2
   Sn-Glycero-3-phosphoethanolamine + H2O => Ethanolamine + Glycerol 3-phosphate + H+  (periplasm)
   Genes: glpQ

234. Phospholipase A2 (phosphatidylethanolamine, n-C14:0) (periplasm)
   H2O + Phosphatidylethanolamine (ditetradecanoyl, n-C14:0) => 1-Acyl-sn-glycero-3-phosphoethanolamine (n-C14:0) + H+ + Tetradecanoate (n-C14:0)  (periplasm)
   Genes: pldA

235. Lysophospholipase L1 (2-acylglycerophosphoethanolamine, n-C14:0) (periplasm)
   1-Acyl-sn-glycero-3-phosphoethanolamine (n-C14:0) + H2O => Sn-Glycero-3-phosphoethanolamine + H+ + Tetradecanoate (n-C14:0)  (periplasm)
   Genes: tesA-2

236. Phospholipase A2 (phosphatidylethanolamine, n-C14:1) (periplasm)
   H2O + Phosphatidylethanolamine (ditetradec-7-enoyl, n-C14:1) => 1-Acyl-sn-glycero-3-phosphoethanolamine (n-C14:1) + H+ + Tetradecenoate (n-C14:1)  (periplasm)
   Genes: pldA

237. Lysophospholipase L1 (2-acylglycerophosphoethanolamine, n-C14:1) (periplasm)
   1-Acyl-sn-glycero-3-phosphoethanolamine (n-C14:1) + H2O => Sn-Glycero-3-phosphoethanolamine + H+ + Tetradecenoate (n-C14:1)  (periplasm)
   Genes: tesA-2

238. Phospholipase A2 (phosphatidylethanolamine, n-C16:0) (periplasm)
   H2O + Phosphatidylethanolamine (dihexadecanoyl, n-C16:0) => 1-Acyl-sn-glycero-3-phosphoethanolamine (n-C16:0) + H+ + Hexadecanoate (n-C16:0)  (periplasm)
   Genes: pldA

239. Lysophospholipase L1 (2-acylglycerophosphoethanolamine, n-C16:0) (periplasm)
   1-Acyl-sn-glycero-3-phosphoethanolamine (n-C16:0) + H2O => Sn-Glycero-3-phosphoethanolamine + H+ + Hexadecanoate (n-C16:0)  (periplasm)
   Genes: tesA-2

240. Phospholipase A2 (phosphatidylethanolamine, n-C16:1) (periplasm)
   H2O + Phosphatidylethanolamine (dihexadec-9enoyl, n-C16:1) => 1-Acyl-sn-glycero-3-phosphoethanolamine (n-C16:1) + H+ + Hexadecenoate (n-C16:1)  (periplasm)
   Genes: pldA

241. Lysophospholipase L1 (2-acylglycerophosphoethanolamine, n-C16:1) (periplasm)
   1-Acyl-sn-glycero-3-phosphoethanolamine (n-C16:1) + H2O => Sn-Glycero-3-phosphoethanolamine + H+ + Hexadecenoate (n-C16:1)  (periplasm)
   Genes: tesA-2

242. Phospholipase A2 (phosphatidylethanolamine, n-C18:0) (periplasm)
   H2O + Phosphatidylethanolamine (dioctadecanoyl, n-C18:0) => 1-Acyl-sn-glycero-3-phosphoethanolamine (n-C18:0) + H+ + Octadecanoate (n-C18:0)  (periplasm)
   Genes: pldA

243. Lysophospholipase L1 (2-acylglycerophosphoethanolamine, n-C18:0) (periplasm)
   1-Acyl-sn-glycero-3-phosphoethanolamine (n-C18:0) + H2O => Sn-Glycero-3-phosphoethanolamine + H+ + Octadecanoate (n-C18:0)  (periplasm)
   Genes: tesA-2

244. Phospholipase A2 (phosphatidylethanolamine, n-C18:1) (periplasm)
   H2O + Phosphatidylethanolamine (dioctadec-11-enoyl, n-C18:1) => 1-Acyl-sn-glycero-3-phosphoethanolamine (n-C18:1) + H+ + Octadecenoate (n-C18:1)  (periplasm)
   Genes: pldA

245. Lysophospholipase L1 (2-acylglycerophosphoethanolamine, n-C18:1) (periplasm)
   1-Acyl-sn-glycero-3-phosphoethanolamine (n-C18:1) + H2O => Sn-Glycero-3-phosphoethanolamine + H+ + Octadecenoate (n-C18:1)  (periplasm)
   Genes: tesA-2